YDL144C (SGD:S000002303)
Organism: Saccharomyces cerevisiae S288C
Type: Gene Ontology causal activity model

Annotated activities:
- YDL144C has no recorded biological process [GO_REF:0000015]
- YDL144C has no recorded molecular function [GO_REF:0000015]
Other statements:
- YDL144C (located in cytoplasm) [PMID 14562095]
- YDL144C (located in nucleus) [PMID 14562095]